MNXR189433: acceptor:trichloroethene oxidoreductase (chlorinating)

Reaction: AH2 (MNXM1102421) + tetrachloroethene (MNXM3102) = trichloroethene (MNXM1198) + A (MNXM35) + chloride (MNXM735978)
Not balanced or not checked.
EC numbers: 1.97.1.8 (Transferred entry: 1.21.99.5)

The same reaction in each source database:
- ModelSEED rxn06965 (acceptor:trichloroethene oxidoreductase (chlorinating); R05753): Cl- + TCE + A = PCE + AH2
